Automatic matches of the figure's words to Homo sapiens gene names (unchecked): SALL4, HIF1A, ENO1, PKD1
Automatic matches of the figure's words to Mus musculus gene names (unchecked): Sall4, Hif1a, Eno1, Pkd1

Caption: Schematic representation of glycolytic pathway. In CSCs, glucose from the extracellular environment is mainly metabolized through glycolysis. In particular, upregulation of several intermediates of this catabolic pathway, such as Hexokinase 2 and ENO1, leads to an increase in lactate production. Moreover, the inactivation of pyruvate dehydrogenase (PDH) by PDK1 is responsible for failure in the conversion of pyruvate to Acetyl-CoA and this results in increased lactate production. ENO1, Enolase1; HIF1α, hypoxia-inducible factor; LDH, Lactate Dehydrogenase; PKM2, Pyruvate kinase isozyme M2; PDH, Pyruvate dehydrogenase; PDK1, Pyruvate dehydrogenase kinase 1; DCA, dicloroacetate.
Paper: Gastric Cancer Stem Cells: A Glimpse on Metabolic Reprogramming. Martina Addeo, et al. Front Oncol. 2021;11:698394. PMC8262334, F2
Pathway figure: Gastric Cancer Stem Cells: A Glimpse on Metabolic Reprogramming
